Pathway figure: Rational Design of Targeted Cancer Therapeutics through the Multi-Conjugation of Folate and Cleavable siRNA to RAFT-synthesized (HPMA-s-APMA) Copolymers
Paper: PMC2819026
